Relations of Homo sapiens RPL15P5 in Comparative Toxicogenomics Database, through Pathway Commons

RPL15P5 is affected by chloropicrin [PMID 26352163]; temozolomide [PMID 31758290].